Pathway: 7-cyano-7-deazaguanine biosynthesis
Organism: Anaeromyxobacter dehalogenans (strain 2CP-C)

Class: Purine metabolism

Member: 7-cyano-7-deazaguanine synthase, gene queC (Adeh_3799), UniProt Q2IG55, EC 6.3.4.20
  7-carboxy-7-carbaguanine + NH4(+) + 2 ATP => 7-cyano-7-carbaguanine + 2 AMP + 2 diphosphate + 2 H(+) [RHEA:27982]
  7-carboxy-7-carbaguanine + ATP + H(+) => 7-carboxyadenylyl-7-carbaguanine + diphosphate [RHEA:85175]
  7-carboxyadenylyl-7-carbaguanine + NH4(+) => 7-amido-7-carbaguanine + AMP + 2 H(+) [RHEA:85179]
  7-amido-7-carbaguanine + ATP => 7-iminomethyladenylyl-7-carbaguanine + diphosphate [RHEA:85183]
  7-iminomethyladenylyl-7-carbaguanine => 7-cyano-7-carbaguanine + AMP + H(+) [RHEA:85187]
  Cofactors: Zn(2+)
  Function: Catalyzes the ATP-dependent conversion of 7-carboxy-7-deazaguanine (CDG) to 7-cyano-7-deazaguanine (preQ(0)).
  Evidence for the pathway: by sequence model
